MNXR156459: Exchange of Apo C3

Reaction: ApoC3 (MNXM1092069) [side 1] = ApoC3 (MNXM1092069) [side 2]
Mass and charge balanced. Transport between compartments.
Compounds:
- ApoC3 (MNXM1092069; biggM:HC00008)

The same reaction in each source database:
- BiGG EX_HC00008_e (Exchange of Apo C3): ApoC3 [model boundary] = ApoC3 [extracellular]
